Organism: Homo sapiens

Regulation collected from pathway and interaction resources:
E2F4 (Transcription factor E2F4) regulates transcription of [this gene product] [HTRIdb; PMID 17531812]

Intercellular roles and location: intracellular

Target: PMS2P5
Identifier: A8MQ11
Protein name: Postmeiotic segregation increased 2-like protein 5